Pathway figure: A proposed model of the control of chloroplast redox homeostasis
Paper: NTRC-dependent redox balance of 2-Cys peroxiredoxins is needed for optimal function of the photosynthetic apparatus. Juan Manuel Pérez-Ruiz, et al. Proc Natl Acad Sci U S A. 2017 Nov 7;114(45):12069-12074. PMC5692536, F5

Caption: A proposed model of the control of chloroplast redox homeostasis. (A) Light-driven photochemical reactions of photosynthesis generate reduced Fd (FdRED) and NADPH by the action of Fd-NADP+ reductase (FNR). Additionally, NADPH can be produced by the oxidative pentose phosphate pathway (OPPP). Chloroplast Trxs are responsible for the light-dependent redox regulation of metabolic pathways and the feedback regulation of photochemical reactions. 2-Cys Prxs display three thiol-based redox states: oxidized (2CPox), reduced (2CPred), and overoxidized (2CPovox), which is reduced by sulfiredoxin (SRX). (B) In NTRC-deficient plants, the accumulation of oxidized 2-Cys Prxs provokes draining of reducing power from the pool of Trxs, and, consequently, redox regulation of their targets is impaired. (C) Decreasing the content of 2-Cys Prxs accordingly decreases the draining of reducing power from the pool of Trxs, and the redox regulation of their targets is thereby restored.
